2 reactions in ModelSEED biochemistry, ordered through shared intermediates.

1. O2 + L-Tryptophan => H2O + CO2 + Indole-3-acetamide
  L-tryptophan:oxygen 2-oxidoreductase (decarboxylating), rxn00479; EC 1.13.12.3
2. H2O + Indole-3-acetamide => NH3 + Indoleacetate
  Indole-3-acetamide amidohydrolase, rxn02222; EC 3.5.1.4; dG'0 -3.3 +/- 0.6 kcal/mol (eQuilibrator)

The MetaCyc pathway above is indole-3-acetate biosynthesis III (bacteria).
Classes: Auxin Biosynthesis; Plant Hormone Biosynthesis; Hormone Biosynthesis